Type: protein
Organism: Homo sapiens

Targets:
[this protein] up-regulates the activity of PTPN11 by binding. PMID 12051764
[this protein] up-regulates the activity of PTPN6 by binding. PMID 12051764
[this protein] up-regulates the activity of SYK by binding. PMID 12051764
[this protein] up-regulates the activity of ZAP70 by binding. PMID 12051764

Regulator: FCRL3
Identifier: Q96P31
Protein name: Fc receptor-like protein 3